Automatic matches of the figure's words to Homo sapiens gene names (unchecked): LRP6, LRP5, APC, CTNNB1, RHOA, JUN

Caption: WNT signaling pathways. WNT regulates at least three distinct intracellular signaling pathways: (a) The WNT/Planar Cell Polarity (PCP) pathway. (b,c) the WNT/β–catenin pathway: (b) the OFF state of the WNT/β–catenin pathway, absent WNTs stimulation; (c) the ON state of WNT/β–catenin pathway, when the WNT ligands couple to receptors. (d) the WNT/Ca2+pathway. Please see text for other details.
Paper: Potential Roles of the WNT Signaling Pathway in Amyotrophic Lateral Sclerosis. Xin Jiang, et al. Cells. 2021 Apr;10(4):839. PMC8068170, Figure 1
Pathway figure: WNT signaling pathways
